MNXR154412: Acetylation of Tyrosine

Reaction: acetyl-CoA (MNXM1104266) + L-tyrosine (MNXM76) = N-acetyl-L-tyrosine (MNXM63521) + CoA (MNXM727276)
Mass and charge balanced.

The same reaction in each source database:
- BiGG ACTYRm (Acetylation of Tyrosine): Coenzyme A + H+ + N-Acetyl-Tyrosine = Acetyl-CoA + L-Tyrosine
- VMH ACTYRm: Acetyl-CoA + L-tyrosine => h + Coenzyme A + N-Acetyl-Tyrosine
